ModelSEED biochemistry: EC 1.2.1 (part 6 of 7)

758 reactions.

3-Oxopropanoate:NAD+ oxidoreductase (rxn01172): H2O + NAD + 3-Oxopropanoate <=> NADH + 2 H+ + Malonate. EC 1.2.1.15; KEGG R01604; MetaCyc MALONATE-SEMIALDEHYDE-DEHYDROGENASE-RXN; Rhea 20045, 20046, 20047, 20048; also called 3-oxopropanoate:NAD(P)+ oxidoreductase; malonate-semialdehyde dehydrogenase
3-Oxopropanoate:NADP+ oxidoreductase (rxn01173): H2O + NADP + 3-Oxopropanoate <=> NADPH + 2 H+ + Malonate. EC 1.2.1.15; KEGG R01607; MetaCyc MALONATE-SEMIALDEHYDE-DEHYDROGENASE-RXN; Rhea 20041, 20042, 20043, 20044; also called 3-oxopropanoate:NAD(P)+ oxidoreductase; malonate-semialdehyde dehydrogenase
3-oxopropanoate:NAD(P)+ oxidoreductase (rxn20160): H2O + 3-Oxopropanoate + NAD-P-OR-NOP <=> 2 H+ + Malonate + NADH-P-OR-NOP. EC 1.2.1.15; MetaCyc MALONATE-SEMIALDEHYDE-DEHYDROGENASE-RXN; also called malonate-semialdehyde dehydrogenase
Succinate-semialdehyde:NAD+ oxidoreductase (rxn00508): H2O + NAD + 4-Oxobutanoate => NADH + Succinate + 2 H+. EC 1.2.1.16, 1.2.1.24; dG'0 -8.0 +/- 0.7 kcal/mol (eQuilibrator); KEGG R00713; MetaCyc RXN0-5293, SUCCINATE-SEMIALDEHYDE-DEHYDROGENASE-RXN; BiGG SSALx; Rhea 13217, 13218, 13219, 13220; also called Succinate-semialdehyde dehydrogenase; succinate semialdehyde dehydrogenase (NAD+); succinate semialdehyde:NAD+ oxidoreductase; succinate-semialdehyde dehydrogenase (NAD)
Succinate-semialdehyde:NADP+ oxidoreductase (rxn00509): H2O + NADP + 4-Oxobutanoate => NADPH + Succinate + 2 H+. EC 1.2.1.16, 1.2.1.79; dG'0 -8.0 +/- 0.7 kcal/mol (eQuilibrator); KEGG R00714; MetaCyc RXN0-5293, SUCCSEMIALDDEHYDROG-RXN; BiGG SSALy, SSALyr, YBR006W; Rhea 13213, 13214, 13215, 13216; also called GabD; NADP-dependent succinate-semialdehyde dehydrogenase; Succinate-semialdehyde dehydrogenase (NAD(P)+); Succinate-semialdehyde dehydrogenase [NADP+]
succinate-semialdehyde:NAD(P)+ oxidoreductase (rxn26302): H2O + 4-Oxobutanoate + NAD-P-OR-NOP <=> Succinate + 2 H+ + NADH-P-OR-NOP. EC 1.2.1.16; MetaCyc RXN0-5293; also called succinate semialdehyde dehydrogenase (nicotinamide adenine dinucleotide (phosphate)); succinate-semialdehyde dehydrogenase [NAD(P)+]; succinate-semialdehyde dehydrogenase [NAD(P)]
succinic semialdehyde dehydrogenase (NAD+) (rxn27251): H2O + NAD + 4-Oxobutanoate => NADH + Succinate + 2 H+. EC 1.2.1.16, 1.2.1.24; dG'0 -8.0 +/- 0.7 kcal/mol (eQuilibrator); KEGG R00713; MetaCyc RXN0-5293, SUCCINATE-SEMIALDEHYDE-DEHYDROGENASE-RXN; BiGG SSALx; Rhea 13217, 13218, 13219, 13220; also called Succinate-semialdehyde dehydrogenase; Succinate-semialdehyde:NAD+ oxidoreductase; succinate semialdehyde dehydrogenase (NAD+); succinate semialdehyde:NAD+ oxidoreductase; obsolete duplicate of rxn00508, rxn31894
Succinate-semialdehyde dehydrogenase (NAD(P)+) (rxn29002): H2O + NADP + 4-Oxobutanoate => NADPH + Succinate + 2 H+. EC 1.2.1.16, 1.2.1.79; dG'0 -8.0 +/- 0.7 kcal/mol (eQuilibrator); KEGG R00714; MetaCyc RXN0-5293, SUCCSEMIALDDEHYDROG-RXN; BiGG SSALy, SSALyr, YBR006W; Rhea 13213, 13214, 13215, 13216; also called GabD; NADP-dependent succinate-semialdehyde dehydrogenase; Succinate-semialdehyde dehydrogenase [NADP+]; Succinate-semialdehyde:NADP+ oxidoreductase; obsolete duplicate of rxn00509, rxn32195
Succinate-semialdehyde dehydrogenase (rxn31894): H2O + NAD + 4-Oxobutanoate => NADH + Succinate + 2 H+. EC 1.2.1.16, 1.2.1.24; dG'0 -8.0 +/- 0.7 kcal/mol (eQuilibrator); KEGG R00713; MetaCyc RXN0-5293, SUCCINATE-SEMIALDEHYDE-DEHYDROGENASE-RXN; BiGG SSALx; Rhea 13217, 13218, 13219, 13220; also called Succinate-semialdehyde:NAD+ oxidoreductase; succinate semialdehyde dehydrogenase (NAD+); succinate semialdehyde:NAD+ oxidoreductase; succinate-semialdehyde dehydrogenase (NAD); obsolete duplicate of rxn00508, rxn27251
Succinate-semialdehyde dehydrogenase (NAD(P)+) (rxn32195): H2O + NADP + 4-Oxobutanoate => NADPH + Succinate + 2 H+. EC 1.2.1.16, 1.2.1.79; dG'0 -8.0 +/- 0.7 kcal/mol (eQuilibrator); KEGG R00714; MetaCyc RXN0-5293, SUCCSEMIALDDEHYDROG-RXN; BiGG SSALy, SSALyr, YBR006W; Rhea 13213, 13214, 13215, 13216; also called GabD; NADP-dependent succinate-semialdehyde dehydrogenase; Succinate-semialdehyde dehydrogenase [NADP+]; Succinate-semialdehyde:NADP+ oxidoreductase; obsolete duplicate of rxn00509, rxn29002
Glyoxylate:NADP+ oxidoreductase (CoA-oxalylating) (rxn00326): NADP + CoA + Glyoxalate <=> NADPH + H+ + Oxalyl-CoA. EC 1.2.1.17; dG'0 -2.3 +/- 0.2 kcal/mol (openTECR); KEGG R00468; MetaCyc GLYOXYLATE-DEHYDROGENASE-ACYLATING-RXN; Rhea 21024, 21025, 21026, 21027; also called glyoxylate dehydrogenase (acylating)
3-Oxopropanoate:NAD+ oxidoreductase (decarboxylating, CoA-acetylating) (rxn00501): NAD + CoA + 3-Oxopropanoate <=> NADH + CO2 + Acetyl-CoA. EC 1.2.1.18, 1.2.1.27; KEGG R00705; MetaCyc RXN-2902, RXN-9958; BiGG MMSAD3; Rhea 22992, 22993, 22994, 22995; also called 3-Oxopropanoate:NAD+ oxidoreductase (decarboxylating,; CoA-acetylating); methylmalonate-semialdehyde dehydrogenase (malonic semialdehyde)
3-Oxopropanoate:NADP+ oxidoreductase (decarboxylating, CoA-acetylating) (rxn00502): NADP + CoA + 3-Oxopropanoate <=> NADPH + CO2 + Acetyl-CoA. EC 1.2.1.18; KEGG R00706; MetaCyc 1.2.1.18-RXN, RXN-9958; Rhea 22988, 22989, 22990, 22991; also called 3-Oxopropanoate:NADP+ oxidoreductase (decarboxylating,; CoA-acetylating); Malonate-semialdehyde dehydrogenase (acetylating)
3-Oxopropanoate:NAD+ oxidoreductase (decarboxylating, CoA-acetylating) (rxn02424): NAD + CoA + 3-Oxo-2-methylpropanoate <=> NADH + H+ + L-methylmalonyl-CoA. EC 1.2.1.18; KEGG R03381; also called 3-Oxopropanoate:NAD+ oxidoreductase (decarboxylating,; CoA-acetylating)
RXN-2902.m (rxn23817): NAD + CoA + 3-Oxopropanoate <=> NADH + CO2 + Acetyl-CoA. EC 1.2.1.18, 1.2.1.27; KEGG R00705; MetaCyc RXN-2902, RXN-9958; BiGG MMSAD3; Rhea 22992, 22993, 22994, 22995; also called 3-Oxopropanoate:NAD+ oxidoreductase (decarboxylating,; 3-Oxopropanoate:NAD+ oxidoreductase (decarboxylating, CoA-acetylating); CoA-acetylating); methylmalonate-semialdehyde dehydrogenase (malonic semialdehyde); obsolete duplicate of rxn00501
3-oxopropanoate:NAD(P)+ oxidoreductase (decarboxylating, CoA-acetylating) (rxn25951): CoA + 3-Oxopropanoate + NAD-P-OR-NOP <=> CO2 + Acetyl-CoA + NADH-P-OR-NOP. EC 1.2.1.18; MetaCyc RXN-9958; also called malonate-semialdehyde dehydrogenase (acetylating); malonic semialdehyde oxidative decarboxylase
RXN-9958.m (rxn37806): CoA + 3-Oxopropanoate + NAD-P-OR-NOP <=> CO2 + Acetyl-CoA + NADH-P-OR-NOP. EC 1.2.1.18; MetaCyc RXN-9958; also called 3-oxopropanoate:NAD(P)+ oxidoreductase (decarboxylating, CoA-acetylating); malonate-semialdehyde dehydrogenase (acetylating); malonic semialdehyde oxidative decarboxylase; obsolete duplicate of rxn25951
RXN-9958.m.araexp.NADP_NADPH (rxn37807): NADP + CoA + 3-Oxopropanoate <=> NADPH + CO2 + Acetyl-CoA. EC 1.2.1.18; KEGG R00706; MetaCyc 1.2.1.18-RXN, RXN-9958; Rhea 22988, 22989, 22990, 22991; also called 3-Oxopropanoate:NADP+ oxidoreductase (decarboxylating,; 3-Oxopropanoate:NADP+ oxidoreductase (decarboxylating, CoA-acetylating); CoA-acetylating); Malonate-semialdehyde dehydrogenase (acetylating); obsolete duplicate of rxn00502
1-pyrroline dehydrogenase (rxn13788): 2 H2O + NAD + 1-Pyrroline => NADH + H+ + GABA. EC 1.2.1.19; MetaCyc 1.5.1.35-RXN
glutarate-semialdehyde:NAD+ oxidoreductase (rxn01729): H2O + NAD + 5-Oxopentanoate => NADH + 2 H+ + Glutarate. EC 1.2.1.20; dG'0 -8.9 +/- 0.4 kcal/mol (eQuilibrator); KEGG R02401; MetaCyc GLUTARATE-SEMIALDEHYDE-DEHYDROGENASE-RXN; BiGG GLUSD, OXPTNDH; Rhea 12064, 12065, 12066, 12067; also called glutarate semialdehyde dehydrogenase; glutarate-semialdehyde dehydrogenase
RXN-8182.c (rxn24668): H2O + NADP + 5-Oxopentanoate => NADPH + 2 H+ + Glutarate. EC 1.2.1.20; dG'0 -9.0 +/- 0.4 kcal/mol (eQuilibrator); MetaCyc RXN-8182; Rhea 57832, 57833, 57834, 57835
glycolaldehyde:NAD+ oxidoreductase (rxn00979): H2O + NAD + Glycolaldehyde => NADH + 2 H+ + Glycolate. EC 1.2.1.21; dG'0 -13.7 +/- 0.7 kcal/mol (eQuilibrator); KEGG R01333; MetaCyc GLYCOLALD-DEHYDROG-RXN; BiGG GCALDD, GCALDDr; Rhea 20001, 20002, 20003, 20004; also called Glycolaldehyde dehydrogenase; Glycolaldehydedehydrogenase; glycol aldehyde dehydrogenase; glycolaldehyde dehydrogenase
Glycolaldehyde dehydrogenase (rxn31785): H2O + NAD + Glycolaldehyde => NADH + 2 H+ + Glycolate. EC 1.2.1.21; dG'0 -13.7 +/- 0.7 kcal/mol (eQuilibrator); KEGG R01333; MetaCyc GLYCOLALD-DEHYDROG-RXN; BiGG GCALDD, GCALDDr; Rhea 20001, 20002, 20003, 20004; also called Glycolaldehydedehydrogenase; glycol aldehyde dehydrogenase; glycolaldehyde:NAD+ oxidoreductase; obsolete duplicate of rxn00979
pyruvaldehyde:NAD+ oxidoreductase (rxn00149): H2O + NAD + 2-Oxopropanal <=> NADH + Pyruvate + 2 H+. EC 1.2.1.22, 1.2.1.23, 1.2.1.3; dG'0 -7.4 +/- 0.6 kcal/mol (eQuilibrator); KEGG R00203; MetaCyc ALDEHYDE-DEHYDROGENASE-NADORNOP+-RXN, METHYL-GLYOXAL-DEHYDROG-RXN; also called 2-oxopropanal:NAD+ oxidoreductase; ALDEHYDE DEHYDROGENASE; Aldehyde dehydrogenase (NAD+); Pyruvaldehyde:NAD+ 2-oxidoreductase
Lactaldehyde dehydrogenase (rxn32268): H2O + NAD + L-Lactaldehyde => NADH + 2 H+ + Lactate. EC 1.2.1.22; dG'0 -10.0 +/- 0.5 kcal/mol (eQuilibrator)
ALDEHYDE DEHYDROGENASE (rxn38862): H2O + NAD + 2-Oxopropanal <=> NADH + Pyruvate + 2 H+. EC 1.2.1.22, 1.2.1.23, 1.2.1.3; dG'0 -7.4 +/- 0.6 kcal/mol (eQuilibrator); KEGG R00203; MetaCyc ALDEHYDE-DEHYDROGENASE-NADORNOP+-RXN, METHYL-GLYOXAL-DEHYDROG-RXN; also called 2-oxopropanal:NAD+ oxidoreductase; Aldehyde dehydrogenase (NAD+); Pyruvaldehyde:NAD+ 2-oxidoreductase; Pyruvaldehyde:NAD+ oxidoreductase; obsolete duplicate of rxn00149
(R)-Lactaldehyde:NAD+ 2-oxidoreductase (rxn01273): H2O + NAD + D-Lactaldehyde => NADH + 2 H+ + D-Lactate. EC 1.2.1.23; dG'0 -8.4 +/- 0.7 kcal/mol (eQuilibrator); KEGG R01735; MetaCyc ALDEHYDE-DEHYDROGENASE-NADORNOP+-RXN, LACTALDEHYDE-OXI-RXN
2-Oxoaldehyde:NAD+ 2-oxidoreductase (rxn05975): H2O + NAD + 2-Oxoaldehyde <=> NADH + 2 H+ + 2-Oxo acid. EC 1.2.1.23; KEGG R01337
NAD-dependent alpha-ketoaldehyde dehydrogenase (rxn17396): H2O + NAD + 2-Oxoaldehyde <=> NADH + 2 H+ + 2-Oxo-carboxylates. EC 1.2.1.23; MetaCyc 2-OXOALDEHYDE-DEHYDROGENASE-NAD+-RXN; also called 2-ketoaldehyde dehydrogenase; 2-oxoaldehyde dehydrogenase (NAD); 2-oxoaldehyde dehydrogenase (NAD+); 2-oxoaldehyde:NAD+ 2-oxidoreductase
(R)-Lactaldehyde:NAD+ 2-oxidoreductase (rxn33559): H2O + NAD + D-Lactaldehyde => NADH + 2 H+ + D-Lactate. EC 1.2.1.23; dG'0 -8.4 +/- 0.7 kcal/mol (eQuilibrator); KEGG R01735; MetaCyc ALDEHYDE-DEHYDROGENASE-NADORNOP+-RXN, LACTALDEHYDE-OXI-RXN; obsolete duplicate of rxn01273
3-methyl-2-oxobutanoate:NAD+ oxidoreductase (CoA-mehtylpropanoylating) (rxn00899): NAD + CoA + 3-Methyl-2-oxobutanoate <=> NADH + CO2 + Isobutyryl-CoA. EC 1.2.1.25; KEGG R01210; MetaCyc 1.2.1.25-RXN; BiGG 2LDA, OIVD2; Rhea 13997, 13998, 13999, 14000; also called (CoA-mehtylpropanoylating); 2-oxoisovalerate dehydrogenase; 2-oxoisovalerate dehydrogenase (acylating 3-methyl-2-oxobutanoate); 2-oxoisovalerate dehydrogenase (acylating)
4-methyl-2-oxopentanoate:NAD+ oxidoreductase (CoA-mehtylpropanoylating) (rxn01207): NAD + CoA + 4MOP <=> NADH + CO2 + Isovaleryl-CoA. EC 1.2.1.25; KEGG R01651; MetaCyc 2KETO-4METHYL-PENTANOATE-DEHYDROG-RXN; BiGG OIVD1, OIVD1i; Rhea 25177, 25178, 25179, 25180; also called (CoA-mehtylpropanoylating); 2-oxoisovalerate dehydrogenase (acylating 4-methyl-2-oxopentaoate); 2-oxoisovalerate dehydrogenase (acylating- 4-methyl-2-oxopentaoate); 4-Methyl-2-oxopentanoate:NAD+ oxidoreductase
alpha-ketoisovalerate dehydrogenase (rxn27481): NAD + CoA + 3-Methyl-2-oxobutanoate <=> NADH + CO2 + Isobutyryl-CoA. EC 1.2.1.25; KEGG R01210; MetaCyc 1.2.1.25-RXN; BiGG 2LDA, OIVD2; Rhea 13997, 13998, 13999, 14000; also called (CoA-mehtylpropanoylating); 2-oxoisovalerate dehydrogenase; 2-oxoisovalerate dehydrogenase (acylating 3-methyl-2-oxobutanoate); 2-oxoisovalerate dehydrogenase (acylating); obsolete duplicate of rxn00899
2KETO-4METHYL-PENTANOATE-DEHYDROG-RXN.m (rxn27534): NAD + CoA + 4MOP <=> NADH + CO2 + Isovaleryl-CoA. EC 1.2.1.25; KEGG R01651; MetaCyc 2KETO-4METHYL-PENTANOATE-DEHYDROG-RXN; BiGG OIVD1, OIVD1i; Rhea 25177, 25178, 25179, 25180; also called (CoA-mehtylpropanoylating); 2-oxoisovalerate dehydrogenase (acylating 4-methyl-2-oxopentaoate); 2-oxoisovalerate dehydrogenase (acylating- 4-methyl-2-oxopentaoate); 4-Methyl-2-oxopentanoate:NAD+ oxidoreductase; obsolete duplicate of rxn01207
2,5-dioxopentanoate:NADP+ 5-oxidoreductase (rxn00196): H2O + NADP + 2,5-Dioxopentanoate => NADPH + 2-Oxoglutarate + 2 H+. EC 1.2.1.26, 1.2.1.3; dG'0 -9.2 +/- 0.6 kcal/mol (eQuilibrator); KEGG R00264; MetaCyc 25-DIOXOVALERATE-DEHYDROGENASE-RXN, RXN-8775; Rhea 11296, 11297, 11298, 11299; also called 2,5-dioxovalerate dehydrogenase; 2-oxoglutarate semialdehyde dehydrogenase; alpha-ketoglutaric semialdehyde dehydrogenase
RXN-8775.c (rxn25138): H2O + 2,5-Dioxopentanoate + NAD-P-OR-NOP <=> 2-Oxoglutarate + 2 H+ + NADH-P-OR-NOP. EC 1.2.1.26; MetaCyc RXN-8775
RXN-8775.c.metaexp.NAD_NADH (rxn37372): H2O + NAD + 2,5-Dioxopentanoate => NADH + 2-Oxoglutarate + 2 H+. EC 1.2.1.26; dG'0 -9.2 +/- 0.6 kcal/mol (eQuilibrator); MetaCyc RXN-8775; Rhea 47152, 47153, 47154, 47155
2-Methyl-3-oxopropanoate:NAD+ oxidoreductase (CoA-propanoylating) (rxn00671): NAD + CoA + 3-Oxo-2-methylpropanoate <=> NADH + CO2 + Propionyl-CoA. EC 1.2.1.27; KEGG R00922; BiGG MMSAD1, MMTSAO; also called (CoA-propanoylating); methylmalonate-semialdehyde dehydrogenase
(S)-Methylmalonate semialdehyde:NAD+ oxidoreductase (CoA-propanoylating) (rxn15094): NAD + CoA + (S)-Methylmalonate semialdehyde <=> NADH + CO2 + Propionyl-CoA. EC 1.2.1.27; KEGG R00935; BiGG MMSDHir; Rhea 31047, 31048, 31049, 31050; also called methylmalonate-semialdehyde dehydrogenase (acylating)
2-methyl-3-oxopropanoate:NAD+ 3-oxidoreductase (CoA-propanoylating) (rxn17200): H2O + NAD + CoA + 3-Oxo-2-methylpropanoate <=> NADH + H+ + Propionyl-CoA + H2CO3. EC 1.2.1.27; MetaCyc 1.2.1.27-RXN; Rhea 20804, 20805, 20806, 20807; also called MMSA dehydrogenase; MSDH; Methylmalonate-semialdehyde dehydrogenase (acylating); methylmalonate-semialdehyde dehydrogenase (acylating)
RXN-11213.c (rxn17201): H2O + NAD + CoA + (S)-Methylmalonate semialdehyde <=> NADH + H+ + Propionyl-CoA + H2CO3. EC 1.2.1.27; MetaCyc RXN-11213
methylmalonate-semialdehyde dehydrogenase (acylating) (rxn27482): H2O + NAD + CoA + 3-Oxo-2-methylpropanoate <=> NADH + H+ + Propionyl-CoA + H2CO3. EC 1.2.1.27; MetaCyc 1.2.1.27-RXN; Rhea 20804, 20805, 20806, 20807; also called 2-methyl-3-oxopropanoate:NAD+ 3-oxidoreductase (CoA-propanoylating); MMSA dehydrogenase; MSDH; obsolete duplicate of rxn17200, rxn32555, rxn32802, rxn32804
Methylmalonate-semialdehyde dehydrogenase (acylating) (rxn32555): H2O + NAD + CoA + 3-Oxo-2-methylpropanoate <=> NADH + H+ + Propionyl-CoA + H2CO3. EC 1.2.1.27; MetaCyc 1.2.1.27-RXN; Rhea 20804, 20805, 20806, 20807; also called 2-methyl-3-oxopropanoate:NAD+ 3-oxidoreductase (CoA-propanoylating); MMSA dehydrogenase; MSDH; obsolete duplicate of rxn17200, rxn27482, rxn32802, rxn32804
Methylmalonate-semialdehyde dehydrogenase (acylating) (rxn32802): H2O + NAD + CoA + 3-Oxo-2-methylpropanoate <=> NADH + H+ + Propionyl-CoA + H2CO3. EC 1.2.1.27; MetaCyc 1.2.1.27-RXN; Rhea 20804, 20805, 20806, 20807; also called 2-methyl-3-oxopropanoate:NAD+ 3-oxidoreductase (CoA-propanoylating); MMSA dehydrogenase; MSDH; obsolete duplicate of rxn17200, rxn27482, rxn32555, rxn32804
Methylmalonate-semialdehyde dehydrogenase (acylating) (rxn32804): H2O + NAD + CoA + 3-Oxo-2-methylpropanoate <=> NADH + H+ + Propionyl-CoA + H2CO3. EC 1.2.1.27; MetaCyc 1.2.1.27-RXN; Rhea 20804, 20805, 20806, 20807; also called 2-methyl-3-oxopropanoate:NAD+ 3-oxidoreductase (CoA-propanoylating); MMSA dehydrogenase; MSDH; obsolete duplicate of rxn17200, rxn27482, rxn32555, rxn32802
methylmalonate-semialdehyde dehydrogenase (acylating) (rxn35548): NAD + CoA + (S)-Methylmalonate semialdehyde <=> NADH + CO2 + Propionyl-CoA. EC 1.2.1.27; KEGG R00935; BiGG MMSDHir; Rhea 31047, 31048, 31049, 31050; also called (S)-Methylmalonate semialdehyde:NAD+ oxidoreductase (CoA-propanoylating); obsolete duplicate of rxn15094
4-hydroxybenzaldehyde:NAD+ oxidoreductase (rxn00957): H2O + NAD + p-Hydroxybenzaldehyde => NADH + 2 H+ + 4-Hydroxybenzoate. EC 1.2.1.28, 1.2.1.64; dG'0 -8.4 +/- 0.4 kcal/mol (eQuilibrator); KEGG R01293; MetaCyc HYDROXYBENZALDEHYDE-OXIDATION-NAD-RXN, RXN-13394; BiGG VNDH-2; Rhea 20305, 20306, 20307, 20308; also called 3-hydroxybenzaldehyde:NAD+ oxidoreductase; 4-hydroxybenzaldehyde dehydrogenase; hydroxybenzaldehyde dehydrogenase; p-hydroxybenzaldehyde dehydrogenase
Benzaldehyde:NAD+ oxidoreductase (rxn01032): H2O + NAD + Benzaldehyde => NADH + 2 H+ + Benzoate. EC 1.2.1.28, 1.2.1.29; dG'0 -8.2 +/- 0.4 kcal/mol (eQuilibrator); KEGG R01419, R01486; MetaCyc BENZALDEHYDE-DEHYDROGENASE-NAD+-RXN; BiGG BZDH; Rhea 11840, 11841, 11842, 11843; also called aromatic aldehyde:NAD+ oxidoreductase; benzaldehyde (NAD) dehydrogenase; benzaldehyde dehydrogenase (NAD); benzaldehyde dehydrogenase (NAD+)
p-Methylbenzaldehyde:NADP+ oxidoreductase (rxn03601): H2O + NADP + p-Tolualdehyde => NADPH + 2 H+ + Toluate. EC 1.2.1.28, 1.2.1.7; dG'0 -8.6 +/- 0.4 kcal/mol (eQuilibrator); KEGG R05289
R05663 (rxn03934): H2O + NADP + o-Tolualdehyde => NADPH + 2 H+ + o-Toluate. EC 1.2.1.28, 1.2.1.7; dG'0 -8.6 +/- 0.4 kcal/mol (eQuilibrator); KEGG R05663
R05664 (rxn03935): H2O + NADP + m-Tolualdehyde => NADPH + 2 H+ + m-toluate. EC 1.2.1.28, 1.2.1.7; dG'0 -8.6 +/- 0.4 kcal/mol (eQuilibrator); KEGG R05664
3-hydroxybenzaldehyde:NAD+ oxidoreductase (rxn07482): H2O + NAD + 3-Hydroxybenzaldehyde <=> NADH + 2 H+ + 3-Hydroxybenzoate. EC 1.2.1.28, 1.2.1.64; dG'0 -6.8 +/- 0.5 kcal/mol (eQuilibrator); KEGG R07667
RXN-8582.c (rxn12782): H2O + NAD + p-Tolualdehyde => NADH + 2 H+ + Toluate. EC 1.2.1.28, 1.2.1.7; dG'0 -8.6 +/- 0.4 kcal/mol (eQuilibrator); MetaCyc RXN-8582; also called Benzaldehyde dehydrogenase
benzaldehyde:NAD+ oxidoreductase (rxn19224): H2O + NAD + Benzaldehyde => NADH + 2 H+ + Benzoate. EC 1.2.1.28, 1.2.1.29; dG'0 -8.2 +/- 0.4 kcal/mol (eQuilibrator); KEGG R01419, R01486; MetaCyc BENZALDEHYDE-DEHYDROGENASE-NAD+-RXN; BiGG BZDH; Rhea 11840, 11841, 11842, 11843; also called aromatic aldehyde:NAD+ oxidoreductase; benzaldehyde (NAD) dehydrogenase; benzaldehyde dehydrogenase (NAD); benzaldehyde dehydrogenase (NAD+); obsolete duplicate of rxn01032
Chlorobenzaldehyde dehydrogenase (NAD+) (rxn25930): H2O + NAD + 3-chlorobenzaldehyde => NADH + 2 H+ + 3-chlorobenzoate. EC 1.2.1.28; MetaCyc RXN-9910
Gentisate aldehyde:NAD+ oxidoreductase (rxn01918): H2O + NAD + Gentisate aldehyde => NADH + 2 H+ + Gentisate. EC 1.2.1.29; dG'0 -8.5 +/- 0.4 kcal/mol (eQuilibrator); KEGG R02655
4-Hydroxyphenylacetaldehyde:NAD+ oxidoreductase (rxn01943): H2O + NAD + 4-Hydroxyphenylacetaldehyde => NADH + 2 H+ + 4-Hydroxyphenylacetate. EC 1.2.1.29, 1.2.1.5, 1.2.1.53; dG'0 -8.6 +/- 0.4 kcal/mol (eQuilibrator); KEGG R02695; MetaCyc 1.2.1.53-RXN; BiGG R02695; Rhea 17273, 17274, 17275, 17276; also called 4-HPAL dehydrogenase; 4-hydroxyphenylacetaldehyde dehydrogenase
3,4-Dihydroxyphenylacetaldehyde:NAD+ oxidoreductase (rxn02364): H2O + NAD + Protocatechuatealdehyde => NADH + 2 H+ + Homoprotocatechuate. EC 1.2.1.29, 1.2.1.3, 1.2.1.5; dG'0 -8.6 +/- 0.4 kcal/mol (eQuilibrator); KEGG R03300; MetaCyc RXN6666-5; Rhea 69080, 69081, 69082, 69083
p-cumic aldehyde:NAD+ oxidoreductase (rxn03550): H2O + NAD + Cuminaldehyde => NADH + 2 H+ + p-Cumate. EC 1.2.1.29; dG'0 -8.6 +/- 0.4 kcal/mol (eQuilibrator); KEGG R05235; MetaCyc RXN-663; also called Aromatic aldehyde:NADP+ oxidoreductase (ATP-forming); Cumic-aldehyde dehydrogenase
aryl-aldehyde:NAD+ oxidoreductase (rxn19189): H2O + NAD + Aryl-Aldehyde <=> NADH + H+ + Aromatic-Acid. EC 1.2.1.29; MetaCyc ARYL-ALDEHYDE-DEHYDROGENASE-RXN; also called aryl-aldehyde dehydrogenase
R363-RXN.c (rxn20713): H2O + NAD + 4-nitrobenzaldehyde <=> NADH + 2 H+ + 4-Nitrobenzoic acid. EC 1.2.1.29; MetaCyc R363-RXN
RXN6666-5.m (rxn28889): H2O + NAD + Protocatechuatealdehyde => NADH + 2 H+ + Homoprotocatechuate. EC 1.2.1.29, 1.2.1.3, 1.2.1.5; dG'0 -8.6 +/- 0.4 kcal/mol (eQuilibrator); KEGG R03300; MetaCyc RXN6666-5; Rhea 69080, 69081, 69082, 69083; also called 3,4-Dihydroxyphenylacetaldehyde:NAD+ oxidoreductase; obsolete duplicate of rxn02364
aryl-aldehyde:NADP+ oxidoreductase (ATP-forming) (rxn06010): H2O + NADP + PPi + AMP + Aromatic aldehyde <=> ATP + NADPH + H+ + Aromatic acid. EC 1.2.1.30; not balanced as written (MI:C:-6/H:-7/O:-1/R:1)
aromatic aldehyde:NADP+ oxidoreductase (ATP-forming) (rxn14326): NADP + PPi + AMP + Aromatic aldehyde <=> ATP + NADPH + H+ + Aromatic acid. EC 1.2.1.30; KEGG R01490; not balanced as written (MI:C:-6/H:-5/R:1)
aryl-aldehyde dehydrogenase (NADP+) (rxn19188): NADP + PPi + AMP + Aryl-Aldehyde <=> ATP + NADPH + Aromatic-Acid. EC 1.2.1.30; MetaCyc 1.2.1.30-RXN, ARYL-ALDEHYDE-DEHYDROGENASE-NADP+-RXN; also called aromatic acid reductase; aryl-aldehyde dehydrogenase (NADP); aryl-aldehyde:NADP+ oxidoreductase (ATP-forming)
aromatic aldehyde:NADP+ oxidoreductase (ATP-forming) (rxn39301): NADP + PPi + AMP + Benzaldehyde <=> ATP + NADPH + H+ + Benzoate. EC 1.2.1.30; dG'0 1.6 +/- 0.6 kcal/mol (eQuilibrator); KEGG R01490; MetaCyc RXN-19913; Rhea 68868, 68869, 68870, 68871
L-2-aminoadipate-6-semialdehyde:NAD(P)+ 6-oxidoreductase (rxn02224): PPi + alpha-Aminoadipoyl-C6-AMP => ATP + H+ + L-2-Aminoadipate. EC 1.2.1.31; KEGG R03098; also called ATP:L-2-aminoadipate 6-O-adenylyltransferase
L-2-Aminoadipate-6-semialdehyde:NAD+ 6-oxidoreductase (rxn02226): H2O + NAD + Allysine => NADH + 2 H+ + L-2-Aminoadipate. EC 1.2.1.31; KEGG R03102; MetaCyc 1.2.1.31-RXN, ALLYSINE-DEHYDROG-RXN; BiGG AASAD3; Rhea 12308, 12309, 12310, 12311
L-2-Aminoadipate-6-semialdehyde:NADP+ 6-oxidoreductase (rxn02227): H2O + NADP + Allysine => NADPH + 2 H+ + L-2-Aminoadipate. EC 1.2.1.31; KEGG R03103; MetaCyc 1.2.1.31-RXN; Rhea 12304, 12305, 12306, 12307; also called (S)-2-amino-6-oxohexanoate:NAD(P)+ 6-oxidoreductase; 2-aminoadipate semialdehyde dehydrogenase; 2-aminoadipic semialdehyde dehydrogenase; L-2-aminoadipate 6-semialdehyde:NAD(P)+ 6-oxidoreductase
L-2-Aminoadipate-6-semialdehyde:NAD(P)+ 6-oxidoreductase (rxn06675): NADPH + H+ + Aminoadip.-S <=> NADP + Allysine + Holo-Lys2. EC 1.2.1.31; KEGG R04390
L-2-Aminoadipate-6-semialdehyde:NAD(P)+ 6-oxidoreductase (rxn06802): alpha-Aminoadipoyl-C6-AMP + Holo-Lys2 <=> AMP + H+ + Aminoadip.-S. EC 1.2.1.31; KEGG R04863
L-alpha-aminoadipate delta-semialdehyde:NAD+ oxidoreductase (rxn17202): H2O + Allysine + NAD-P-OR-NOP <=> 2 H+ + L-2-Aminoadipate + NADH-P-OR-NOP. EC 1.2.1.31; MetaCyc 1.2.1.31-RXN; also called (S)-2-amino-6-oxohexanoate:NAD(P)+ 6-oxidoreductase; 2-aminoadipate semialdehyde dehydrogenase; 2-aminoadipic semialdehyde dehydrogenase; L-2-aminoadipate 6-semialdehyde:NAD(P)+ 6-oxidoreductase
RXN-10855.c (rxn21159): 2 H2O + delta1-Piperideine-6-L-carboxylate + NAD-P-OR-NOP <=> H+ + L-2-Aminoadipate + NADH-P-OR-NOP. EC 1.2.1.31; MetaCyc RXN-10855
RXN-8162.c (rxn21161): NADH + H+ + L-2-Aminoadipate => 2 H2O + NAD + delta1-Piperideine-6-L-carboxylate. EC 1.2.1.31; MetaCyc RXN-10855, RXN-8162; Rhea 49476, 49477, 49478, 49479
L-2-Aminoadipate-6-semialdehyde:NAD+ 6-oxidoreductase (rxn33800): H2O + NAD + Allysine <=> NADH + H+ + alpha-aminoadipate. EC 1.2.1.31; not balanced as written (CPDFORMERROR)
RXN-10855.c.metaexp.NADP_NADPH (rxn37033): NADPH + H+ + L-2-Aminoadipate => 2 H2O + NADP + delta1-Piperideine-6-L-carboxylate. EC 1.2.1.31; MetaCyc RXN-10855; Rhea 49480, 49481, 49482, 49483
2-Hydroxymuconate semialdehyde:NAD+ 6-oxidoreductase (rxn01993): H2O + NAD + 2-Hydroxymuconic semialdehyde => NADH + 2 H+ + 2-Hydroxymuconate. EC 1.2.1.32, 1.2.1.85; dG'0 -8.9 +/- 0.4 kcal/mol (eQuilibrator); KEGG R02762; MetaCyc RXN-8527; BiGG HMSD; Rhea 34219, 34220, 34221, 34222; also called 2-Hydroxymuconate semialdehyde; 2-hydroxymuconate semialdehyde dehydrogenase
2-Aminomuconate semialdehyde:NAD+ 6-oxidoreductase (rxn02744): H2O + NAD + 2-Aminomuconate semialdehyde => NADH + 2 H+ + o-Aminomuconate. EC 1.2.1.32; dG'0 -8.5 +/- 0.4 kcal/mol (eQuilibrator); KEGG R03889; MetaCyc 1.2.1.32-RXN; BiGG AM6SAD, U55; Rhea 14469, 14470, 14471, 14472; also called 2-aminomuconate semialdehyde dehydrogenase; 2-aminomuconate-6-semialdehyde:NAD+ 6-oxidoreductase; 2-hydroxymuconate semialdehyde dehydrogenase; 2-hydroxymuconic acid semialdehyde dehydrogenase
2-hydroxy-5-methyl-cis,cis-muconic semialdehyde:NAD+ 6-oxidoreductase (rxn03654): H2O + NAD + 2-Hydroxy-5-methyl-cis,cis-muconic semialdehyde => NADH + 2 H+ + 2-Hydroxy-5-methyl-cis,cis-muconate. EC 1.2.1.32; dG'0 -8.9 +/- 0.4 kcal/mol (eQuilibrator); KEGG R05353; BiGG HMSD2; also called 2-Hydroxymuconate semialdehyde
unnamed reaction (rxn42792): H2O + NAD + (2Z,4Z)-2-amino-5-chloro-6-oxohexa-2,4-dienoate => NADH + 2 H+ + (2Z,4Z)-2-amino-5-chlorohexa-2,4-dienedioate. EC 1.2.1.32; dG'0 -8.5 +/- 0.4 kcal/mol (eQuilibrator); MetaCyc RXN-8837
(R)-4-dehydropantoate:NAD+ 4-oxidoreductase (rxn02289): H2O + NAD + (R)-4-Dehydropantoate => NADH + 2 H+ + (R)-3,3-Dimethylmalate. EC 1.2.1.33; dG'0 -8.9 +/- 0.4 kcal/mol (eQuilibrator); KEGG R03198; MetaCyc R-DEHYDROPANTOATE-DEHYDROGENASE-RXN; Rhea 19349, 19350, 19351, 19352; also called (R)-dehydropantoate dehydrogenase; D-2-hydroxy-3,3-dimethyl-3-formylpropionate:diphosphopyridine nucleotide (DPN+) oxidoreductase; D-aldopantoate dehydrogenase
retinal:NAD+ oxidoreductase (rxn01529): H2O + NAD + Retinal => NADH + 2 H+ + Tretin M. EC 1.2.1.36; dG'0 -9.2 +/- 0.7 kcal/mol (eQuilibrator); KEGG R02123; MetaCyc RETINAL-DEHYDROGENASE-RXN; Rhea 42080, 42081, 42082, 42083; also called Retinal dehydrogenase; retinal dehydrogenase
retinal:NAD+ oxidoreductase (rxn11896): H2O + NAD + 9-cis-Retinal => NADH + 2 H+ + 9-cis-Retinoic acid. EC 1.2.1.36; dG'0 -8.6 +/- 0.4 kcal/mol (eQuilibrator); KEGG R08385; MetaCyc RXN-21047; Rhea 42084, 42085, 42086, 42087
RXN-12585.c (rxn23020): H2O + NAD + CRPB-all-trans-Retinal <=> NADH + H+ + Tretin M + Cellular-Retinol-Binding-Proteins. EC 1.2.1.36; MetaCyc RXN-12585; not balanced as written (CPDFORMERROR)
Retinal dehydrogenase (rxn33367): H2O + NAD + Retinal => NADH + 2 H+ + Tretin M. EC 1.2.1.36; dG'0 -9.2 +/- 0.7 kcal/mol (eQuilibrator); KEGG R02123; MetaCyc RETINAL-DEHYDROGENASE-RXN; Rhea 42080, 42081, 42082, 42083; also called retinal:NAD+ oxidoreductase; obsolete duplicate of rxn01529, rxn33370
Retinal dehydrogenase (rxn33370): H2O + NAD + Retinal => NADH + 2 H+ + Tretin M. EC 1.2.1.36; dG'0 -9.2 +/- 0.7 kcal/mol (eQuilibrator); KEGG R02123; MetaCyc RETINAL-DEHYDROGENASE-RXN; Rhea 42080, 42081, 42082, 42083; also called retinal:NAD+ oxidoreductase; obsolete duplicate of rxn01529, rxn33367
N-acetyl-L-glutamate-5-semialdehyde:NADP+ 5-oxidoreductase (phosphrylating) (rxn02465): NADP + Phosphate + 2-Acetamido-5-oxopentanoate <=> NADPH + H+ + n-acetylglutamyl-phosphate. EC 1.2.1.38; dG'0 2.7 +/- 0.4 kcal/mol (eQuilibrator); KEGG R03443; MetaCyc N-ACETYLGLUTPREDUCT-RXN; BiGG AGPR, AGPRim; Rhea 21588, 21589, 21590, 21591; also called (phosphrylating); N-Acetyl-L-glutamate-5-semialdehyde:NADP+ 5-oxidoreductase; N-acetyl-L-glutamate gamma-semialdehyde:NADP+ oxidoreductase (phosphorylating); N-acetyl-L-glutamate-5-semialdehyde:NADP+ 5-oxidoreductase (phosphorylating)
N-ACETYLGLUTPREDUCT-RXN.d (rxn28002): NADP + Phosphate + 2-Acetamido-5-oxopentanoate <=> NADPH + H+ + n-acetylglutamyl-phosphate. EC 1.2.1.38; dG'0 2.7 +/- 0.4 kcal/mol (eQuilibrator); KEGG R03443; MetaCyc N-ACETYLGLUTPREDUCT-RXN; BiGG AGPR, AGPRim; Rhea 21588, 21589, 21590, 21591; also called (phosphrylating); N-Acetyl-L-glutamate-5-semialdehyde:NADP+ 5-oxidoreductase; N-acetyl-L-glutamate gamma-semialdehyde:NADP+ oxidoreductase (phosphorylating); N-acetyl-L-glutamate-5-semialdehyde:NADP+ 5-oxidoreductase (phosphorylating); obsolete duplicate of rxn02465, rxn30339
N-acetyl-g-glutamyl-phosphate reductase, irreversible, mitochondrial (rxn30339): NADPH + H+ + n-acetylglutamyl-phosphate <=> NADP + Phosphate + 2-Acetamido-5-oxopentanoate. EC 1.2.1.38; dG'0 -2.7 +/- 0.4 kcal/mol (eQuilibrator); KEGG R03443; MetaCyc N-ACETYLGLUTPREDUCT-RXN; BiGG AGPR, AGPRim; Rhea 21588, 21589, 21590, 21591; also called (phosphrylating); N-Acetyl-L-glutamate-5-semialdehyde:NADP+ 5-oxidoreductase; N-acetyl-L-glutamate gamma-semialdehyde:NADP+ oxidoreductase (phosphorylating); N-acetyl-L-glutamate-5-semialdehyde:NADP+ 5-oxidoreductase (phosphorylating); obsolete duplicate of rxn02465, rxn28002
Lumped Acetylornithine Synthesis (rxn33986): ATP + NADPH + Acetyl-CoA + 2 L-Glutamate <=> NADP + ADP + Phosphate + CoA + 2-Oxoglutarate + N-Acetylornithine. EC 1.2.1.38, 2.3.1.1, 2.6.1.11, 2.7.2.8
Lumped Ornithine Synthesis (rxn33990): H2O + ATP + NADPH + Acetyl-CoA + 2 L-Glutamate <=> NADP + ADP + Phosphate + CoA + 2-Oxoglutarate + Acetate + Ornithine. EC 1.2.1.38, 2.3.1.11, 2.6.1.11, 2.7.2.8, 3.5.1.16
Phenylacetaldehyde:NAD+ oxidoreductase (rxn01840): H2O + NAD + alpha-Tolualdehyde <=> NADH + H+ + PACT. EC 1.2.1.39, 1.2.1.5; dG'0 7.1 +/- 0.5 kcal/mol (eQuilibrator); KEGG R02536; MetaCyc PHENDEHYD-RXN; BiGG ALDD19x, R02536; also called aldehyde dehydrogenase (phenylacetaldehyde, NAD); phenylacetaldehyde dehydrogenase
phenylacetaldehyde:NAD+ oxidoreductase (rxn20533): H2O + NAD + alpha-Tolualdehyde => NADH + 2 H+ + Phenylacetic acid. EC 1.2.1.39; dG'0 -7.9 +/- 0.6 kcal/mol (eQuilibrator); KEGG R02536; MetaCyc PHENDEHYD-RXN; Rhea 21392, 21393, 21394, 21395; also called phenylacetaldehyde dehydrogenase
aldehyde dehydrogenase (phenylacetaldehyde, NAD) (rxn29989): H2O + NAD + alpha-Tolualdehyde <=> NADH + H+ + PACT. EC 1.2.1.39, 1.2.1.5; dG'0 7.1 +/- 0.5 kcal/mol (eQuilibrator); KEGG R02536; MetaCyc PHENDEHYD-RXN; BiGG ALDD19x, R02536; also called Phenylacetaldehyde:NAD+ oxidoreductase; phenylacetaldehyde dehydrogenase; phenylacetaldehyde:NAD+ oxidoreductase; obsolete duplicate of rxn01840
3alpha,7alpha,12alpha-Trihydroxy-5beta-cholestan-26-al:NAD+ 26-oxidoreductase (rxn02505): H2O + NAD + 3alpha,7alpha,12alpha-Trihydroxy-5beta-cholestan-26-al => NADH + 2 H+ + 3alpha,7alpha,12alpha-Trihydroxy-5beta-cholestanate. EC 1.2.1.40; dG'0 -8.6 +/- 0.4 kcal/mol (eQuilibrator); KEGG R03506; MetaCyc 1.2.1.40-RXN; also called (25R)-3alpha,7alpha,12alpha-trihydroxy-5beta-cholestan-26-al:NAD+ 26-oxidoreductase; 26-oxidoreductase; 3alpha,7alpha,12alpha-Trihydroxy-5beta-cholestan-26-al:NAD+; 3alpha,7alpha,12alpha-trihydroxy-5beta-cholestan-26-al dehydrogenase